Organism: Homo sapiens
Source: CORUM
Purification: coimmunoprecipitation
Reference: PMID 9224770

Subunits (3):
- SCAMP1 (secretory carrier membrane protein 1): Secretory carrier-associated membrane protein 1
- SCAMP2 (secretory carrier membrane protein 2): Secretory carrier-associated membrane protein 2
- SCAMP3 (secretory carrier membrane protein 3): Secretory carrier-associated membrane protein 3

Complex: SCAMP1-SCAMP2-SCAMP3 complex
Functions: post-Golgi vesicle-mediated transport; protein transport; vesicle-mediated transport; protein transporter activity
